# Alpha-GDI-Hsp90 chaperone complex, ATP dependent
Organism: Rattus norvegicus
Source: CORUM 5.0

Subunits:
- Dnajc5
- Gdi1
- Hsp90aa1
- Hspa8